Reaction catalysed:
- (S)-2,3-epoxysqualene = thalianol
Rhea reactions: (S)-2,3-epoxysqualene = thalianol (RHEA:26160)

Swiss-Prot proteins (1 in 1 organisms):
- Arabidopsis thaliana (Mouse-ear cress): THAS1 (Q9FI37)

This is EC 5.4.99.31, thalianol synthase.
Class: Isomerases (EC 5.-.-.-) > Intramolecular transferases (EC 5.4.-.-) > Transferring other groups (EC 5.4.99.-)
